Ortholog: MFS transporter, OPA family, solute carrier family 37 (glycerol-6-phosphate transporter), member 4
KEGG ortholog K08171
Symbol: SLC37A4

[Pathways]
- Carbohydrate digestion and absorption (map04973)

[Diseases]
- Glycogen storage disease (H00069)
- Congenital disorders of glycosylation type II (H00119)
- Hepatic glycogen storage disease (H01760)
- Glycogen storage disease type I (H01939)

[Functional classification]
- KEGG Orthology (KO) > Brite Hierarchies > Protein families: signaling and cellular processes > Transporters
- Transporters > Solute carrier family (SLC) > SLC37: Sugar-phosphate/phosphate exchanger
- Transporters > Major facilitator superfamily (MFS) > Phosphate and organophosphate transporters > Organophosphate:Pi antiporter (OPA) family

[Genes in model organisms]
- Homo sapiens (human): SLC37A4
- Mus musculus (house mouse): Slc37a4
- Caenorhabditis elegans (nematode): F47B8.10
- Rattus norvegicus (rat): Slc37a4
- Danio rerio (zebrafish): slc37a4b, slc37a4a

[Cross-references]
- GO: 0015152
- TC: 2.A.1.4.5

[References]
- Bartoloni L and Antonarakis SE. The human sugar-phosphate/phosphate exchanger family SLC37. Pflugers Arch 447:780-3 (2004) doi:10.1007/s00424-003-1105-0
- Hiraiwa H et al. Inactivation of the glucose 6-phosphate transporter causes glycogen storage disease type 1b. J Biol Chem 274:5532-6 (1999) doi:10.1074/jbc.274.9.5532
